MNXR203612: reaction in the MetaNetX namespace

Reaction: AH2 + andilesin D = andilesin A + A
Not balanced or not checked.

The same reaction in each source database:
- Rhea 82643: andilesin D + AH2 = andilesin A + A
